RHEA:23412: acetylputrescine deacetylase

Enzyme classification: EC 3.5.1.62, acetylputrescine deacetylase
Equation: N-acetylputrescine + H2O = putrescine + acetate
Left side:
- N-acetylputrescine [N-acetylputrescinium]: CHEBI:58263; formula C6H15N2O, charge 1; SMILES CC(=O)NCCCC[NH3+]
- H2O [water]: CHEBI:15377; formula H2O, charge 0; SMILES O
Right side:
- putrescine [1,4-butanediammonium]: CHEBI:326268; formula C4H14N2, charge 2; SMILES [NH3+]CCCC[NH3+]
- acetate: CHEBI:30089; formula C2H3O2, charge -1; SMILES CC(=O)[O-]
Reaction SMILES (left to right): CC(=O)NCCCC[NH3+].[H]O[H]>>[NH3+]CCCC[NH3+].CC(=O)[O-]
Status: approved, chemically balanced.
Gene Ontology function: GO:0047609 acetylputrescine deacetylase activity
Cross-references: MetaCyc ACETYLPUTRESCINE-DEACETYLASE-RXN; KEGG R01156

Enzymes curated in Swiss-Prot (8 proteins, 7 organisms):
- Danio rerio (Zebrafish) (Brachydanio rerio): hdac10, Polyamine deacetylase HDAC10 (F1QCV2; experimental; PMID:28516954)
- Homo sapiens (Human): HDAC10, Polyamine deacetylase HDAC10 (Q969S8; experimental; PMID:28516954)
- Mycoplana ramosa (Mycoplana bullata): aphA, Acetylpolyamine amidohydrolase (Q48935; experimental; PMID:3207420, PMID:8824626)
- Pseudomonas aeruginosa (strain ATCC 15692 / DSM 22644 / CIP 104116 / JCM 14847 / LMG 12228 / 1C / PRS 101 / PAO1): aphA, Acetylpolyamine amidohydrolase 1 (Q9I3T5; experimental; PMID:18192388, PMID:26956223); aphB, Acetylpolyamine amidohydrolase 2 (Q9I6H0; experimental; PMID:26956223)
- Burkholderia pseudomallei (strain 1710b): aphA, Acetylpolyamine amidohydrolase (Q3JUN4; by similarity)
- Mus musculus (Mouse): Hdac10, Polyamine deacetylase HDAC10 (Q6P3E7; by similarity)
- Rattus norvegicus (Rat): Hdac10, Polyamine deacetylase HDAC10 (Q569C4; by similarity)

Literature: PMID:3207420, PMID:8824626, PMID:26956223
